Pathway figure: Microarray pathway network
Paper: miR-941 as a promising biomarker for acute coronary syndrome. Ruina Bai, et al. BMC Cardiovasc Disord. 2017;17:227. PMC5568367, F4
Automatic matches of the figure's words to Homo sapiens gene names (unchecked): ACTA1, ACTG2, ACTC1, WNT3, MAPK8, WNT10B, ACTG1, MAPK12, MAPK13, ACTA2, WNT2, MAPK14, MTOR, TP53, ACTB, WNT5B, WNT3A, MAPK10, TGFB1, WNT6, WNT7A, WNT7B, WNT5A, WNT8B, TGFB2, TGFB3, WNT8A, WNT1, MAPK11, MAPK9, WNT10A, MAPK1, MAPK3, WNT9A, WNT11, WNT2B, WNT16, WNT4, WNT9B

Caption: Microarray pathway network. The red rectangles are miRNAs, the purple circle are pathways, and the green lines represented the regulatory connections between miRNAs and pathways
